Organism: Caenorhabditis elegans

Components:
bub-1 (Mitotic checkpoint serine/threonine-protein kinase bub-1, UniProt Q21776)
bub-3 (Mitotic checkpoint protein bub-3, UniProt Q9XWH0)

Evidence: physical interaction evidence used in manual assertion (ECO:0000353); intact:EBI-344750
References: PMID 25987605, PMID 14704431

Complex: Bub-1-Bub-3 complex
Complex Portal accession: CPX-400
Also called: Bub-1/Bub-3 complex

Present throughout the cell cycle, this complex promotes spindle assembly checkpoint signalling. The spindle checkpoint ensures accurate chromosome segregation by sending a signal from an unattached kinetochore to inhibit anaphase onset. Localises to the kinetochore region of mitotic chromosomes to promote the onset of anaphase in a fashion that is independent of its function in spindle assembly checkpoint signalling and chromosome alignment. The complex also recruits other spindle components to the kinetochore region.

Gene Ontology: bub1-bub3 complex (GO:1990298); Bub1-Bub3 complex localization to kinetochore (GO:1990299); mitotic spindle assembly checkpoint (GO:0007094)